Pathway: D-xylose degradation
Organism: Aspergillus niger (strain ATCC MYA-4892 / CBS 513.88 / FGSC A1513)

Class: Carbohydrate metabolism

Member: Probable NAD(P)H-dependent D-xylose reductase xyrA, gene xyrA, UniProt A2Q8B5, EC 1.1.1.430, 1.1.1.431
  D-xylose + NADH + H(+) => xylitol + NAD(+) [RHEA:27441]
  D-xylose + NADPH + H(+) => xylitol + NADP(+) [RHEA:27445]
  Evidence for the pathway: experimental (PMID:33666344)
